MNXR199016: GTP:alpha-D-arabinopyranose-1-phosphate guanylyltransferase

Reaction: GTP (MNXM1103553) + alpha-D-Arabinopyranose 1-phosphate (MNXM1556125) + H(+) (MNXM1) = diphosphate (MNXM11) + GDP-D-arabinopyranose (MNXM1556126)
Mass and charge balanced.
Compounds:
- GTP (MNXM1103553; chebi:37565), C10H12N5O14P3, charge -4, SMILES NC1=NC2=C(N=CN2[C@@H]2O[C@H](COP(=O)([O-])OP(=O)([O-])OP(=O)([O-])[O-])[C@@H](O)[C@H]2O)C(=O)N1
- alpha-D-Arabinopyranose 1-phosphate (MNXM1556125; keggC:C16183), C5H11O8P, charge 0, SMILES O=P(O)(O)O[C@H]1OC[C@@H](O)[C@@H](O)[C@@H]1O
- H(+) (MNXM1; mnx:PROTON), H, charge 1, SMILES [H+]
- diphosphate (MNXM11; chebi:33019), HO7P2, charge -3, SMILES [H]OP(=O)([O-])OP(=O)([O-])[O-]
- GDP-D-arabinopyranose (MNXM1556126; keggC:C17269), C15H23N5O15P2, charge 0, SMILES NC1=NC2=C(N=CN2[C@@H]2O[C@H](COP(=O)(O)OP(=O)(O)O[C@H]3OC[C@@H](O)[C@@H](O)[C@@H]3O)[C@@H](O)[C@H]2O)C(=O)N1
EC numbers: 2.7.7.-

The same reaction in each source database:
- KEGG R12825 (GTP:alpha-D-arabinopyranose-1-phosphate guanylyltransferase): GTP + alpha-D-Arabinopyranose 1-phosphate <=> Diphosphate + GDP-D-arabinopyranose
